Organism: Homo sapiens

Regulation collected from pathway and interaction resources:
- SEMA3A (Semaphorin-3A) acts on [this complex] [CellChatDB, CellPhoneDB, HPMR, ICELLNET; PMID 27533782, 10520994, 22723296]
- SEMA3B (Semaphorin-3B) acts on [this complex] [CellChatDB; PMID 27533782]
- SEMA3C (Semaphorin-3C) acts on [this complex] [CellChatDB; PMID 27533782]
- SEMA3D (Semaphorin-3D) acts on [this complex] [CellChatDB; PMID 27533782]
- SEMA4A (Semaphorin-4A) acts on [this complex] [CellChatDB, Cellinker; PMID 27533782]

Intercellular roles and location: adhesion, cell adhesion, cell surface, extracellular, intracellular, plasma membrane, plasma membrane transmembrane, receptor, transmembrane

Target: NRP1+PLXNA1
Identifier: complex of O14786_Q9UIW2